Reaction: (3S)-6-Hydroxy-3-isopropenyl-heptanoate <-> (3S)-3-Isopropenyl-6-oxoheptanoate (SABIO-RK)